Organism: Homo sapiens
Source: DIANA-TarBase

Experimentally supported targets (303):
SEC14L1, AKTIP, DAPK1, LMBR1, MAGT1, RUFY3, GNAI3, VEGFA, REEP3, NHLRC3, BTG3, FAM167A, DNPH1, RCAN1, SYMPK, NAPB, KCMF1, ATL3, PRKAB2, FLAD1, PDIA4, PKD1, ZBTB7A, LAMC1, CRK,
FBLN7, BAMBI, PHLDA1, MAP3K2, KPNA2, KLF10, ERAP1, MAP3K9, FRS2, SMAD5, EXOC1, LIMK1, TSG101, SMU1, MOB1B, ADNP2, CRISPLD2, FRMPD4, TRPM1, MOB1A, TRAPPC2, RRM2, HBP1, DCAF10, SOWAHC,
CNOT12, TMOD3, BEND4, NCOA3, CWF19L1, LZIC, LDLRAP1, CENPB, TXNIP, NBL1, IRF9, AKT3, LRP1, PDXK, SEMA6D, RLIM, FRMD4A, IFNAR2, PPP1R15B, RND3, TMEM181, SNX9, ZC3H12C, ZMYM5, DHCR24,
SAMD9L, RABIF, SLC30A1, ZMPSTE24, ENPP5, DUSP18, CSNK1A1, CDKN1A, TRIM8, TAOK3, FAM199X, KLHL28, ATP9A, SH2B3, CELF2, ZNF592, NABP1, RNH1, ACER3, PPP6C, BTN3A1, CCND1, ZNF490, PRKAR1A, ZBTB18,
MTMR3, RPS27A, UBE3C, CCDC137, CCNG2, PIK3R1, GSPT1, MAP1B, NR2C2, RAB12, DYRK3, CCND2, RASSF3, KMT2B, TTC9, PARVA, RASD1, KDM4C, CSRNP3, ZNF800, DNAJC13, ZNF81, CRIM1, CXCL8, RYBP,
PTPN4, CRY2, NIPBL, CYBRD1, CIC, EZH1, CLIP4, CMKLR1, DIAPH1, ZBTB4, EGR1, PFN2, RUFY2, SMAD2, LRCH1, SERPINE1, IER3, NIBAN1, SOD2, TMEM127, MKNK2, PPARA, BNIP2, PPP2R5C, NIPA1,
SGMS1, NFATC2IP, RNF125, KDM6B, CNOT4, IGF2R, PCYT1A, SASH1, RAB22A, ADAM9, DUSP2, SIPA1L1, ATG16L1, ZFYVE26, TNRC6A, PRNP, VHL, KBTBD8, CCDC51, ANKRD11, ABHD2, MIDN, LTBP1, IRF1, ATXN1,
FEM1C, RBP1, NSMAF, BMAL2, IPO7, PIP4K2A, KLF3, METTL21A, DAB2, PRRX1, RNF213, PALLD, CENPF, NFKBIZ, WASF2, SPTY2D1, PRXL2C, RB1, SOCS5, SGTB, HYOU1, NMD3, ACSL4, SH3RF1, GIGYF1,
STK38, TGFBR2, KDM2A, TLCD4, LSM14A, YLPM1, LAPTM4A, NF1, DNAJC27, MAST2, NLK, NUFIP2, ZFP91, CCDC71L, PSD3, USP34, ZNFX1, RPL10A, EGLN3, MAPK9, CROT, WDR43, BBS10, DMXL1, JOSD1,
PGBD4, SOCS1, ZNF337, MKI67, MAP3K8, TAGAP, STK11, PLEKHO2, STK17A, MSI2, PREX1, TACC1, PGM1, PANK1, E2F1, RETREG3, ATP2A2, SBNO1, RASA2, UNC119B, ANKRD52, GAN, CLTC, CACUL1, JAK1,
ARL4A, TUBB4B, ZNF880, PCDHGB6, SEMA7A, EFCAB14, LPXN, RAPGEF1, MACF1, HYCC2, TBC1D20, MXI1, GLO1, UBR4, ULK1, EIF2S1, MAST4, TNFAIP3, EIF5, SH3PXD2A, WEE1, RABL6, GZF1, CUL5, GGA3,
ATP6V0E1, RHOC, RAB5B, NCOR1, AAK1, ZDHHC20, PUM2, UBAP2L, MSMO1, SLC2A3, EIF4G2, ZBTB33, RUNX3, PKD2, NUP58, BCDIN3D, PPP1R12B, ANKIB1, TNRC6B, GBF1, ZNF827, ARL1, TBC1D2B, CS, USP3,
WDR37, RABGGTB, PFKP

microRNA: hsa-miR-20b-5p
